A KEGG module

Reaction steps
Step 1: Phosphoenolpyruvate => Oxaloacetate. Orthophosphate + Oxaloacetate <=> H2O + Phosphoenolpyruvate + CO2 (R00345, EC 4.1.1.31); catalysed by phosphoenolpyruvate carboxylase (ppc, K01595). Genes: Arabidopsis PPC1, PPC4, PPC2, PPC3; E. coli ppc.
Step 2: Oxaloacetate => L-Aspartate. L-Aspartate + 2-Oxoglutarate <=> Oxaloacetate + L-Glutamate (R00355, EC 2.6.1.1); catalysed by aspartate aminotransferase, cytoplasmic (GOT1, AAT2, K14454), aspartate aminotransferase, mitochondrial (GOT2, K14455). Genes: human GOT1L1, GOT1, GOT2; budding yeast AAT2, AAT1; Arabidopsis ASP4, ASP3, ASP2, ASP1.
Step 3: L-Aspartate => Oxaloacetate. L-Aspartate + 2-Oxoglutarate <=> Oxaloacetate + L-Glutamate (R00355, EC 2.6.1.1); catalysed by aspartate aminotransferase, cytoplasmic (GOT1, AAT2, K14454), aspartate aminotransferase, mitochondrial (GOT2, K14455). Genes: human GOT1L1, GOT1, GOT2; budding yeast AAT2, AAT1; Arabidopsis ASP4, ASP3, ASP2, ASP1.
Step 4: Oxaloacetate => (S)-Malate. (S)-Malate + NAD+ <=> Oxaloacetate + NADH + H+ (R00342, EC 1.1.1.299, 1.1.1.37); catalysed by malate dehydrogenase (MDH1, K00025), malate dehydrogenase (MDH2, K00026). Genes: human MDH1, MDH2; budding yeast MDH3, MDH1, MDH2; Arabidopsis c-NAD-MDH1, c-NAD-MDH2, c-NAD-MDH3, mMDH1, PMDH1, mMDH2, MDH, PMDH2.
Step 5: (S)-Malate => Pyruvate. (S)-Malate + NAD+ <=> Pyruvate + CO2 + NADH + H+ (R00214, EC 1.1.1.38, 1.1.1.39); catalysed by malate dehydrogenase (decarboxylating) (K00028). Genes: Arabidopsis NAD-ME1, NAD-ME2.
Step 6: Pyruvate => L-Alanine. L-Alanine + 2-Oxoglutarate <=> Pyruvate + L-Glutamate (R00258, EC 2.6.1.2); catalysed by alanine transaminase (GPT, ALT, K00814), glutamate--glyoxylate aminotransferase (GGAT, K14272). Genes: human GPT, GPT2; budding yeast ALT2, ALT1; Arabidopsis AlaAT1, ALAAT2, GGT1, AOAT2.
Step 7: L-Alanine => Pyruvate. L-Alanine + 2-Oxoglutarate <=> Pyruvate + L-Glutamate (R00258, EC 2.6.1.2); catalysed by alanine transaminase (GPT, ALT, K00814), glutamate--glyoxylate aminotransferase (GGAT, K14272). Genes: human GPT, GPT2; budding yeast ALT2, ALT1; Arabidopsis AlaAT1, ALAAT2, GGT1, AOAT2.
Step 8: Pyruvate => Phosphoenolpyruvate. ATP + Pyruvate + Orthophosphate <=> AMP + Phosphoenolpyruvate + Diphosphate (R00206, EC 2.7.9.1); catalysed by pyruvate, orthophosphate dikinase (ppdK, K01006). Genes: Arabidopsis PPDK.

Required orthologs, block by block
Step 1: phosphoenolpyruvate carboxylase (ppc, K01595)
Step 2: aspartate aminotransferase, cytoplasmic (GOT1, AAT2, K14454)
Step 3: aspartate aminotransferase, mitochondrial (GOT2, K14455)
Step 4: malate dehydrogenase (MDH1, K00025) or malate dehydrogenase (MDH2, K00026)
Step 5: malate dehydrogenase (decarboxylating) (K00028)
Step 6: alanine transaminase (GPT, ALT, K00814) or glutamate--glyoxylate aminotransferase (GGAT, K14272)
Step 7: pyruvate, orthophosphate dikinase (ppdK, K01006)

Logical definition
K01595 K14454 K14455 (K00025,K00026) K00028 (K00814,K14272) K01006

Organisms with the complete set
* 167 genomes: Plants 167
* Including Arabidopsis thaliana (thale cress)

Name of this module: C4-dicarboxylic acid cycle, NAD - malic enzyme type
KEGG module M00171
Class: Pathway modules > Energy metabolism > Carbon fixation

Pathways
* Carbon fixation in photosynthetic organisms (map00710)
* Metabolic pathways (map01100)
* Microbial metabolism in diverse environments (map01120)
* Carbon metabolism (map01200)
